Organism: Aspergillus fumigatus (Neosartorya fumigata)

Member: 2-methylcitrate synthase, mitochondrial, gene mcsA, UniProt Q50I20, EC 2.3.3.5, 2.3.3.16
  propanoyl-CoA + oxaloacetate + H2O = (2S,3S)-2-methylcitrate + CoA + H(+) [RHEA:23780] PMID:16008561
  oxaloacetate + acetyl-CoA + H2O = citrate + CoA + H(+) [RHEA:16845] PMID:16008561
  Location: Mitochondrion matrix
  Evidence for the pathway: curator inference

Pathway: propanoate degradation (organic acid metabolism) in Aspergillus fumigatus (Neosartorya fumigata).
